Reaction: H(+) (MNXM1) [side 1] + ADP (MNXM40333) [side 1] + 1-Eicosapentenoylglycerophosphocholine (Delta 5, 8, 11, 14, 17), Sn1-Lpc (20:5) (MNXM744814) [side 2] + phosphate (MNXM9) [side 1] = ATP (MNXM3) [side 1] + 1-Eicosapentenoylglycerophosphocholine (Delta 5, 8, 11, 14, 17), Sn1-Lpc (20:5) (MNXM744814) [side 1] + H2O (WATER) [side 1]
Mass and charge balanced. Transport between compartments.

The same reaction in each source database:
- BiGG: ADP C10H12N5O10P2 [cytosol] + H+ [cytosol] + Phosphate [cytosol] + 1-Eicosapentenoylglycerophosphocholine (Delta 5, 8, 11, 14, 17), Sn1-Lpc (20:5) [extracellular] = ATP C10H12N5O13P3 [cytosol] + H2O H2O [cytosol] + 1-Eicosapentenoylglycerophosphocholine (Delta 5, 8, 11, 14, 17), Sn1-Lpc (20:5) [cytosol]

Names: Transport of 1-Eicosapentenoylglycerophosphocholine (Delta 5, 8, 11, 14, 17), Sn1-Lpc (20:5)

Source identifiers: BiGG PCHOLN205_HSABCt
MetaNetX MNXR160408
